CHTOP: innate immunity interactions
Curated in InnateDB. Organism: Homo sapiens.

BMI1 physically associates with CHTOP (physical association). coimmunoprecipitation, epithelial cell, prostate gland, PMID 24457600
RNF2 (RING1B) physically associates with CHTOP (physical association). anti bait coimmunoprecipitation, epithelial cell, prostate gland, PMID 24457600